Reaction: 1,2-Diacyl-sn-glycerol (1-hexadecanoyl,2-(9Z)-octadecenoyl, 16:0/18:1(9Z)) + (9Z)-octadecenoyl-coa = CoA + Triacylglycerol (16:0/18:1(9Z)/18:1(9Z))
Not balanced or not checked.

The same reaction in each source database:
- BiGG: Coenzyme A + Triacylglycerol (16:0/18:1(9Z)/18:1(9Z)) = 1,2-Diacyl-sn-glycerol (1-hexadecanoyl,2-(9Z)-octadecenoyl, 16:0/18:1(9Z)) + (9Z)-octadecenoyl-coa

Names: Acyl-CoA: diacylglycerol acyltransferase (18:1(9Z))

Source identifiers: BiGG ACOADAGAT1601819Z1819Z
MetaNetX MNXR95329
